Organism: Homo sapiens

Regulation collected from pathway and interaction resources:
- SRC (Proto-oncogene tyrosine-protein kinase Src) acts on [this gene product] [HINT, HPRD, PhosphoPoint, SPIKE; PMID 33961781, 8900189, 16713569]
- MAP3K10 (Mitogen-activated protein kinase kinase kinase 10) acts on [this gene product] [HPRD, Lit-BM-17, PhosphoPoint, SPIKE; PMID 9427749, 16713569]
- DUSP26 (Dual specificity protein phosphatase 26) acts on [this gene product] [DEPOD, InnateDB; PMID 19043453]
- AR (Androgen receptor) regulates transcription of [this gene product] [HTRIdb; PMID 20610535]
- FOXP3 (Forkhead box protein P3) regulates transcription of [this gene product] [HTRIdb; PMID 20554955]
- Binding partners, no direction known: APC [HPRD, Lit-BM-17, SPIKE; PMID 11912492, 16713569]; KIF3A [HINT, IntAct; PMID 16298999, 26496610, 33961781, 35271311]; KIF3B [HINT, HPRD, IntAct, SPIKE; PMID 16298999, 26496610, 33961781, 35271311, 9506951, 16713569]; NAA10 [HuRI, IntAct; PMID 25416956, 31515488, 32296183]; NCF2 [HINT, HuRI, IntAct; PMID 25910212, 26871637, 21516116, 25416956, 31515488, 32296183]; RAP1GDS1 [HPRD, Lit-BM-17, SPIKE; PMID 8900189, 16713569]; SMC3 [HPRD, Lit-BM-17, SPIKE; PMID 9506951, 16713569]

Intercellular roles and location: intracellular

Target: KIFAP3
Identifier: Q92845
Protein name: Kinesin-associated protein 3